Type: synthetic organic

Targets:
1. CYP24A1 [CYP24A1] (inhibitor, inhibition; pIC50 8.2; human; PMID 20347976)
2. CYP27A1 [CYP27A1] (inhibitor, inhibition; pIC50 6.0; human; PMID 15615534)
3. CYP27B1 [CYP27B1] (inhibitor, inhibition; pIC50 6.3; human; PMID 15615534)

Ligand: CTA091